Regulon: AzlB regulon
Species: Bacillus subtilis 168
Database: DBTBS 4.1
Description: first gene of the operon; its product represses the expression of the operon itself
Regulator gene: transcriptional repressor of the azlBCD operon
Factor type: Lrp/AsnC
Positions: relative to the transcription start

Repressed targets (1):
Operon azlBCD-brnQ-yrdK
  - azlB, transcriptional repressor of the azlBCD operon: SigA promoter, Belitsky BR, et al. (1997): DB DP
